MNXR118615: reaction in the MetaNetX namespace

Reaction: diphosphate (MNXM11) + 4-hydroxy-3-methoxy-5-(all-trans-hexaprenyl)benzoate (MNXM3166) = all-trans-hexaprenyl diphosphate (MNXM726465) + vanillate (MNXM982)
Mass and charge balanced.

The same reaction in each source database:
- ModelSEED rxn43130: all-trans-Hexaprenyl diphosphate + Vanillate = PPi + H+ + 3-Hexaprenyl-4-hydroxy-5-methoxybenzoate
